21-hydroxyprogesterone + NADPH + H(+) = 5beta-dihydrodeoxycorticosterone + NADP(+)
Rhea reaction RHEA:46668

Left side:
- 21-hydroxyprogesterone [11-deoxycorticosterone]: CHEBI:16973; formula C21H30O3, charge 0; SMILES C[C@]12CC[C@H]3[C@@H](CCC4=CC(=O)CC[C@@]43C)[C@@H]1CC[C@@H]2C(=O)CO
- NADPH [NADPH(4−)]: CHEBI:57783; formula C21H26N7O17P3, charge -4; SMILES NC(=O)C1=CN([C@@H]2O[C@H](COP(=O)([O-])OP(=O)([O-])OC[C@H]3O[C@@H](n4cnc5c(N)ncnc54)[C@H](OP(=O)([O-])[O-])[C@@H]3O)[C@@H](O)[C@H]2O)C=CC1
- H(+) [hydron]: CHEBI:15378; formula H, charge 1; SMILES [H+]
Right side:
- 5beta-dihydrodeoxycorticosterone [5β-dihydrodeoxycorticosterone]: CHEBI:86384; formula C21H32O3, charge 0; SMILES C[C@]12CCC(=O)C[C@H]1CC[C@@H]1[C@@H]2CC[C@]2(C)[C@@H](C(=O)CO)CC[C@@H]12
- NADP(+) [NADP(3−)]: CHEBI:58349; formula C21H25N7O17P3, charge -3; SMILES NC(=O)c1ccc[n+]([C@@H]2O[C@H](COP(=O)([O-])OP(=O)([O-])OC[C@H]3O[C@@H](n4cnc5c(N)ncnc54)[C@H](OP(=O)([O-])[O-])[C@@H]3O)[C@@H](O)[C@H]2O)c1
Reaction SMILES (left to right): [H][C@@]12CCC3=CC(=O)CC[C@]3(C)[C@@]1([H])CC[C@@]1(C)[C@@]2([H])CC[C@]1([H])C(=O)CO.NC(=O)C1=CN([C@@H]2O[C@H](COP(=O)([O-])OP(=O)([O-])OC[C@H]3O[C@@H](N4C=NC5=C4N=CN=C5N)[C@H](OP(=O)([O-])[O-])[C@@H]3O)[C@@H](O)[C@H]2O)C=CC1.[H+]>>[H][C@]12CC[C@]3([H])[C@]([H])(CC[C@@]4(C)[C@@]3([H])CC[C@]4([H])C(=O)CO)[C@@]1(C)CCC(=O)C2.NC(=O)C1=CC=C[N+]([C@@H]2O[C@H](COP(=O)([O-])OP(=O)([O-])OC[C@H]3O[C@@H](N4C=NC5=C4N=CN=C5N)[C@H](OP(=O)([O-])[O-])[C@@H]3O)[C@@H](O)[C@H]2O)=C1
Status: approved, chemically balanced.
Gene Ontology function: GO:0047787 Delta4-3-oxosteroid 5beta-reductase activity
Specific form of: a 3-oxo-5beta-steroid + NADP(+) = a 3-oxo-Delta(4)-steroid + NADPH + H(+) (RHEA:54412)

Enzymes curated in Swiss-Prot (4 proteins, 4 organisms):
- Homo sapiens (Human): AKR1D1, Aldo-keto reductase family 1 member D1 (P51857; physiological direction left-to-right; experimental; PMID:21255593)
- Mus musculus (Mouse): Akr1d1, Aldo-keto reductase family 1 member D1 (Q8VCX1; physiological direction left-to-right; by similarity)
- Oryctolagus cuniculus (Rabbit): AKR1D1, Aldo-keto reductase family 1 member D1 (Q9TV64; physiological direction left-to-right; by similarity)
- Rattus norvegicus (Rat): Akr1d1, Aldo-keto reductase family 1 member D1 (P31210; physiological direction left-to-right; by similarity)

Literature: PMID:21255593
